VPS54
Organism: Homo sapiens
Identifier: Q9P1Q0
Protein name: Vacuolar protein sorting-associated protein 54

Regulation collected from pathway and interaction resources:
- AR (Androgen receptor) regulates transcription of VPS54 [HTRIdb; PMID 20610535]
- FOXP3 (Forkhead box protein P3) regulates transcription of VPS54 [HTRIdb; PMID 20554955]
- Binding partners, no direction known: VPS53 [HINT, IntAct; PMID 20685960, 25799061, 33961781]

Intercellular roles and location: intracellular